Trinitrotoluene degradation pathway (EAWAG Biocatalysis/Biodegradation Database)

2,4,6-Trinitrotoluene Pathway Map
2,4,6-Trinitrotoluene is a yellow, odorless solid that does not occur naturally in the environment. It is commonly known as TNT and is an explosive used in military shells, bombs, and grenades, in industrial uses, and in underwater blasting. TNT production in the United State occurs solely at military arsenals. Accidental release of TNT has contaminated groundwater and soil at numerous munition manufacturing sites. The U.S. EPA has listed TNT as a priority pollutant and has recommended its removal from contaminated sites. TNT is toxic to algae and invertebrates and chronic exposure to TNT by humans causes harmful health effects, including anemia and abnormal liver function, cataract development, and skin irritation. The EPA has determined that TNT is a possible human carcinogen, based on animal studies.
This page shows only aerobic TNT degradation pathway. Its anaerobic degradation is documented elsewhere in the UM-BBD. Microbial transformation of TNT usually begins with reduction of one of the nitro groups. The enzymes which catalyze these reductions are "non-specific" NAD(P)H dependent nitroreductases and are largely uncharacterized. One exception is a nitrobenzene nitroreducatase, purified from P. pseudoalcaligenes JS52, which can transform TNT to the mono- and dihydroxylamino intermediates. As its name suggests, this enzyme was originally found to reduce nitrobenzene. Aerobic bacteria are able to reduce 2 of the 3 nitro groups of TNT; the reduction of the third nitro group requires anaerobic conditions.
While denitration is often a major reaction in the biodegradation of nitrosubstituted compounds, bacterial denitration of TNT or its reduction products has been demonstrated in only a few cases. One example is shown below in which 2-amino-4-nitro-toluene is produced from 2-amino-4,6-dinitrotoluene. In addition, Martin et al. (1997) showed that P. savastanoi can generate 2,4-dinitrotoluene from TNT. The formation of Meisenheimer complexes from TNT has been described in at least 3 bacterial strains, including Rhodococcus erythropolis and Mycobacterium sp. (Vorbeck et al., 1998). These complexes result from the nucleophilic attack by a hydride ion on the aromatic ring. Formation of the hydride complexes could not be identified with the recently isolated TNT-enriched strains TNT-8 and TNT-32, nor with Pseudomonas sp. strain A (2NT-). However, these strains are able to carry out nitro-group reduction, as shown below. French et al. (1998) demonstrated that the enzyme pentaerythritol tetranitrate reductase from Enterobacter cloacae catalyzes the formation of both the hydride- and dihydride-Meisenheimer complexes.
Generally, complete mineralization of TNT is only detected with bacterial consortia. Many of the products of TNT biodegradation are highly reactive and covalently bind to cellular components and any solid supports (such as soil) present in the medium. The latter prevents or prolongs the mineralization process, but also hinders a further spread of TNT contaminants. Several authors have noted the formation of, as yet, unidentified compounds during TNT biodegradation. These have not been included in the pathway map.
The following is a text-format trinitrotoluene degradation pathway. Organisms which can initiate each pathway are given, however they do not all carry out every pathway reaction. When this is the case, organisms known to carry out a particular reaction are noted. Follow the links for more information on compounds or reactions.
|--------------
Trinitrotoluene           Trinitrotoluene                  Trinitrotoluene              Trinitrotoluene
P. aeruginosa          P. pseudoalcaligenes                Pseudomonas sp.               P. aeruginosa
MAO1                           JS52                         strain A 2NT-                     MAO1
P. savastanoi             Pseudomonas sp.               strains TNT-8 & TNT-32                  |
Actinomycetes spp.         strain A 2NT-                     Bacillus sp.                       |
|                      strains TNT-8 & TNT-32             Staphylococcus sp.                    |
|                           Bacillus sp.                           |                            |
|                        Staphylococcus sp.                        |                            |
|                                |                                 |                            |
|                                |                                 |                            |
| non-specific                   | nitrobenzene                    | non-specific               | non-specific
| NAD(P)H                        | nitroreductase                  | NAD(P)H                    | NAD(P)H
| nitroreductase                 |                                 | nitroreductase             | nitroreductase
|                                |                                 |                            |
|                                v                                 v                            |
|                 H      4-Hydroxylamino-                  2-Hydroxylamino-    M                |
|   2,2',6,6'-  <----  2,6-dinitrotoluene -------+------- 4,6-dinitrotoluene ----> 4,4',6,6'-   |
|   Tetranitro-      /           |             K |                           \     Tetranitro-  |
|   4,4'-azoxy-     /  nitroben- |               v                            \    2,2'-azoxy-  |
|     toluene      / zene nitro- |          2,4',6,6'-                         \     toluene    |
|                 /    reductase |          Tetranitro-                         \               |
|                /               |       4,2'-azoxytoluene                       \              |
|  non-specific /     P. pseudo- |                                   non-specific \             |
|  NAD(P)H NO2 /     alcaligenes |                                         NAD(P)H \            |
|   reductase /                  |                                   nitroreductase \           |
v            /                   v                                                   \          v
4-Amino-2,6-di-          2,4-Dihydroxyl-                                          2-Amino-4,6-di-
nitrotoluene               amino-6-                                  <------------ nitrotoluene
\          \            nitrotoluene                   Bacillus sp./              /          /
to the       \                  |                Staphylococcus sp./              /        to the
Anaerobic TNT  \ non-specific    | non-specific                    /   P. aerugi- /    Anaerobic TNT
Pathway       \ NAD(P)H        | NAD(P)H                      P /    nosa MAO1 /       Pathway
Organisms known to start this pathway: Actinomycetes spp.; Bacillus sp.; Pseudomonas aeruginosa MAO1; Pseudomonas fluorescens; Pseudomonas pseudoalcaligenes JS52; Pseudomonas savastanoi; Pseudomonas sp. A 2NT-; Pseudomonas sp. TNT-32; Pseudomonas sp. TNT-8; Staphylococcus sp..

Reactions in order from the starting compound:
1. 2,4,6-Trinitrotoluene (Cc1c(cc(cc1[N+]([O-])=O)[N+]([O-])=O)[N+]([O-])=O) + 3NAD(P)H + 3H+ => 4-Amino-2,6-dinitrotoluene (Cc1c(cc(N)cc1[N+]([O-])=O)[N+]([O-])=O) + 3NAD(P)+ + 2H2O; catalysed by NAD(P)H nitroreductase (EC 1.7.1.-); rule bt0080: Nitroaromatic to Aminoaromatic; reference: Alvarez MA, Kitts CL, Botsford JL, Unkefer PJ. Can J Microbiol (1995) 41(11): 984-91.
2. 2,4,6-Trinitrotoluene (Cc1c(cc(cc1[N+]([O-])=O)[N+]([O-])=O)[N+]([O-])=O) + 2NADPH + 2H+ => 4-Hydroxylamino-2,6-dinitrotoluene (Cc1c(cc(NO)cc1[N+]([O-])=O)[N+]([O-])=O) + 2NADP+ + H2O; catalysed by nitrobenzene nitroreductase (EC 1.7.1.-); rule bt0078: Nitrobenzenoid to Hydroxylaminobenzenoid; reference: Fiorella PD, Spain JC. Appl Environ Microbiol (1997) 63(5): 2007-2015.
3. 2,4,6-Trinitrotoluene (Cc1c(cc(cc1[N+]([O-])=O)[N+]([O-])=O)[N+]([O-])=O) + 2NAD(P)H + 2H+ => 2-Hydroxylamino-4,6-dinitrotoluene (Cc1c(NO)cc(cc1[N+]([O-])=O)[N+]([O-])=O) + 2NAD(P)+ + H2O; catalysed by NAD(P)H nitroreductase (EC 1.7.1.-); rule bt0078: Nitrobenzenoid to Hydroxylaminobenzenoid; reference: Vorbeck C, Lenke H, Fischer P, Spain JC, Knackmuss HJ. Appl Environ Microbiol (1998) 64(1): 246-252.
4. 2,4,6-Trinitrotoluene (Cc1c(cc(cc1[N+]([O-])=O)[N+]([O-])=O)[N+]([O-])=O) + 3NAD(P)H + 3H+ => 2-Amino-4,6-dinitrotoluene (Cc1c(N)cc(cc1[N+]([O-])=O)[N+]([O-])=O) + 3NAD(P)+ + 2H2O; catalysed by NAD(P)H nitroreductase (EC 1.7.1.-); rule bt0080: Nitroaromatic to Aminoaromatic; reference: Martin JL, Comfort SD, Shea PJ, Kokjohn TA, Drijber RA. Can J Microbiol (1997) 43(5): 447-55.
5. 4-Amino-2,6-dinitrotoluene (Cc1c(cc(N)cc1[N+]([O-])=O)[N+]([O-])=O) + 2NAD(P)H + 2H+ => 4-Amino-2-hydroxylamino-6-nitrotoluene (Cc1c(NO)cc(N)cc1[N+]([O-])=O) + 2NAD(P)+ + H2O; catalysed by NAD(P)H nitroreductase (EC 1.7.1.-); rule bt0078: Nitrobenzenoid to Hydroxylaminobenzenoid; reference: Fiorella PD, Spain JC. Appl Environ Microbiol (1997) 63(5): 2007-2015.
6. 4-Hydroxylamino-2,6-dinitrotoluene (Cc1c(cc(NO)cc1[N+]([O-])=O)[N+]([O-])=O) + 2NADPH + 2H+ => 2,4-Dihydroxylamino-6-nitrotoluene (Cc1c(NO)cc(NO)cc1[N+]([O-])=O) + 2NADP+ + H2O; catalysed by nitrobenzene nitroreductase (EC 1.7.1.-); rule bt0078: Nitrobenzenoid to Hydroxylaminobenzenoid; reference: Fiorella PD, Spain JC. Appl Environ Microbiol (1997) 63(5): 2007-2015.
7. 4-Hydroxylamino-2,6-dinitrotoluene (Cc1c(cc(NO)cc1[N+]([O-])=O)[N+]([O-])=O) + 1/2O2 => 2,2',6,6'-Tetranitro-4,4'-azoxytoluene (Cc1c(cc(cc1[N+]([O-])=O)\N=[N+](/O)c1cc(c(C)c(c1)[N+]([O-])=O)[N+]([O-])=O)[N+]([O-])=O) + 2H2O; catalysed by no enzyme named; reference: Gorontzy T, Drzyzga O, Kahl MW, Bruns-Nagel D, Breitung J, von Loew E, Blotevogel KH. Crit Rev Microbiol (1994) 20(4): 265-84.
8. 2-Hydroxylamino-4,6-dinitrotoluene (Cc1c(NO)cc(cc1[N+]([O-])=O)[N+]([O-])=O) + 4-Hydroxylamino-2,6-dinitrotoluene (Cc1c(cc(NO)cc1[N+]([O-])=O)[N+]([O-])=O) + 1/2O2 => 2,4',6,6'-Tetranitro-4,2'-azoxytoluene (Cc1c(cc(cc1[N+]([O-])=O)\N=[N+](/O)c1cc(cc(c1C)[N+]([O-])=O)[N+]([O-])=O)[N+]([O-])=O) + 2H2O; catalysed by no enzyme named; reference: Gorontzy T, Drzyzga O, Kahl MW, Bruns-Nagel D, Breitung J, von Loew E, Blotevogel KH. Crit Rev Microbiol (1994) 20(4): 265-84.
9. 4-Hydroxylamino-2,6-dinitrotoluene (Cc1c(cc(NO)cc1[N+]([O-])=O)[N+]([O-])=O) + NAD(P)H + H+ => 4-Amino-2,6-dinitrotoluene (Cc1c(cc(N)cc1[N+]([O-])=O)[N+]([O-])=O) + NAD(P)+ + H2O; catalysed by NAD(P)H nitroreductase (EC 1.7.1.-); rule bt0035: aromatic Hydroxylamine to aromatic Amine; reference: Vorbeck C, Lenke H, Fischer P, Spain JC, Knackmuss HJ. Appl Environ Microbiol (1998) 64(1): 246-252.
10. 2-Hydroxylamino-4,6-dinitrotoluene (Cc1c(NO)cc(cc1[N+]([O-])=O)[N+]([O-])=O) + NAD(P)H + H+ => 2-Amino-4,6-dinitrotoluene (Cc1c(N)cc(cc1[N+]([O-])=O)[N+]([O-])=O) + NAD(P)+ + H2O; catalysed by NAD(P)H nitroreductase (EC 1.7.1.-); rule bt0035: aromatic Hydroxylamine to aromatic Amine; reference: Gilcrease PC, Murphy VG. Appl Environ Microbiol (1995) 61(12): 4209-14.
11. 2-Hydroxylamino-4,6-dinitrotoluene (Cc1c(NO)cc(cc1[N+]([O-])=O)[N+]([O-])=O) + 1/2O2 => 4,4',6,6'-Tetranitro-2,2'-azoxytoluene (Cc1c(cc(cc1[N+]([O-])=O)[N+]([O-])=O)\N=[N+](/O)c1cc(cc(c1C)[N+]([O-])=O)[N+]([O-])=O) + 2H2O; catalysed by no enzyme named; reference: Gorontzy T, Drzyzga O, Kahl MW, Bruns-Nagel D, Breitung J, von Loew E, Blotevogel KH. Crit Rev Microbiol (1994) 20(4): 265-84.
12. 2-Amino-4,6-dinitrotoluene (Cc1c(N)cc(cc1[N+]([O-])=O)[N+]([O-])=O) + 2H+ + 2e- => 2-Amino-4-nitrotoluene (Cc1ccc(cc1N)[N+]([O-])=O) + HNO2; catalysed by no enzyme named; reference: Kalafut T, Wales ME, Rastogi VK, Naumova RP, Zaripova SK, Wild JR. Curr Microbiol (1998) 36(1): 45-54.
13. 2-Amino-4,6-dinitrotoluene (Cc1c(N)cc(cc1[N+]([O-])=O)[N+]([O-])=O) + 3NAD(P)H + 3H+ => 2,6-Diamino-4-nitrotoluene (Cc1c(N)cc(cc1N)[N+]([O-])=O) + 3NAD(P)+ + 2H2O; catalysed by NAD(P)H nitroreductase (EC 1.7.1.-); rule bt0080: Nitroaromatic to Aminoaromatic; reference: Alvarez MA, Kitts CL, Botsford JL, Unkefer PJ. Can J Microbiol (1995) 41(11): 984-91.
14. 4-Amino-2-hydroxylamino-6-nitrotoluene (Cc1c(NO)cc(N)cc1[N+]([O-])=O) + NADP+ => 4-Amino-2-nitroso-6-nitrotoluene (Cc1c(cc(N)cc1[N+]([O-])=O)N=O) + NADPH + H+; catalysed by 4-amino-2-nitroso-6-nitrotoluene reductase (EC 1.7.1.-); rule bt0079: Hydroxylaminobenzenoid to Nitrosobenzenoid; reference: Fiorella PD, Spain JC. Appl Environ Microbiol (1997) 63(5): 2007-2015.
15. 2,4-Dihydroxylamino-6-nitrotoluene (Cc1c(NO)cc(NO)cc1[N+]([O-])=O) + NAD(P)H + H+ => 4-Amino-2-hydroxylamino-6-nitrotoluene (Cc1c(NO)cc(N)cc1[N+]([O-])=O) + NAD(P)+ + H2O; catalysed by NAD(P)H nitroreductase (EC 1.7.1.-); rule bt0035: aromatic Hydroxylamine to aromatic Amine; reference: Fiorella PD, Spain JC. Appl Environ Microbiol (1997) 63(5): 2007-2015.
Shares reactions with the pathways: 2,4,6-Trinitrotoluene (anaerobic).

Text map:
                 \ nitro-        | nitro-         2-Amino-4-nitro-    P. fluor- /
                  \ reductase    | reductase          toluene           escens /
                   \             |                                            /
                    \            v                              non-specific /
                      4-Amino-2-hydroxyl-                           NAD(P)H /
                     amino-6-nitrotoluene                   nitroreductase /
                                | ^                                       /
                                | | 4-amino-2-              2,6-Diamino-4-
                                | | nitroso-6-nitro-         nitrotoluene
                                | | toluene reductase
                                v |
                         4-Amino-2-nitroso-
                           6-nitrotoluene